Intestinal epithelial structure maintenance enabled by galnt3 Drer
Organism: Danio rerio
Type: Gene Ontology causal activity model

Activities:
1. activity of galnt3 [PMID 40306380]
   is causally upstream of or within intestinal epithelial structure maintenance [PMID 40306380]

2. activity of galnt3 [PMID 40306380]
   is causally upstream of or within regulation of inflammatory response [PMID 40306380]

Gene products: galnt3